(Z)-2-Methylureidoacrylate peracid (cpd21465) in ModelSEED biochemistry

formula C5H8N2O4, charge 0, mass 160.0; SMILES C/C(=C/NC(N)=O)C(=O)OO; InChIKey GHIKATUDZMBUJC-IHWYPQMZSA-N

Synonyms: (2Z)-3-(carbamoylamino)-2-methylprop-2-eneperoxoic acid; (Z)-2-methylureidoperacrylic acid

KEGG C20232; MetaCyc CPD-13927

Formed in:
- O2 + Thymine + FMNH2 => FMN + (Z)-2-Methylureidoacrylate peracid (rxn16777, EC 1.14.99.46)
Consumed in:
- H2O + (Z)-2-Methylureidoacrylate peracid <=> H+ + Carbamate + (Z)-2-Methylperoxyaminoacrylate (rxn16796, EC 3.5.1.-, 3.5.1.110)
- H2O + H+ + (Z)-2-Methylureidoacrylate peracid => CO2 + NH3 + (Z)-2-Methylperoxyaminoacrylate (rxn16797, EC 3.5.1.10, 3.5.1.110)